Data on one enzyme class from the literature (BRENDA) (part 2 of 32)

Enzyme: EC 1.4.3.4: monoamine oxidase.
Protein:
- MAOA (P21397); Homo sapiens [Li 2002, Vintem 2005, Rimoldi 2005, Nilsson 2007, Rodriguez-Revenga 2007, Li 2007, Li 2008a, Li 2008b, Prichard 2008, Philibert 2008, Lin 2008, Brummett 2008, Xu 2007, Wu 2007, Cerasa 2008, Zhao 2008, Huang 2008, De Luca 2008, Reif 2008, Cruz 2007, Nordquist 2007, Alia-Klein 2008a, Baler 2008, Kersting 2007, Sjoeberg 2008]
- MAOA (P21397); further papers [Frazzetto 2007, Domschke 2008, Lee 2008a, Alia-Klein 2008b, Guersoy 2008, Buckholtz 2008, Wu 2009, Dunn 2008, Wang 2009a]
- MAOA (P21397) (expressed in Pichia pastoris strain KM71); Homo sapiens [Wang 2007]
- MAOA (P21397) (expressed in Saccharomyces cerevisiae); Homo sapiens [Kay 2007]
- MAOA (P21397) (recombinant); Homo sapiens [Jones 2005]
- MAOA (P21397), MAOB (P27338); Homo sapiens [Tao 2005, Chimenti 2006a, Hubalek 2005, Herraiz 2006, Bortolato 2008, Upadhyay 2008a, Bour 2007, Malmberg 2008, Dunkel 2008, Nilsson 2008, Izumi 2007, Herraiz 2007, Binda 2007, Chimenti 2007, Upadhyay 2009, Gooden 2008, Van der Walt 2009, Tzvetkov 2017, Bonaiuto 2013, Qazi 2021, Ahmad 2018, Qhobosheane 2019, Cheng 2019, Chirkova 2018, Herraiz 2018]
- MAOA (P21397), MAOB (P27338); further papers [Ramsay 2018]
- MAOA (P21397), MAOB (P27338) (MAOA (P21397): MAOA; MAOB (P27338): MAOB); Homo sapiens [Upadhyay 2008c]
- MAOA (P21397), MAOB (P27338) (MAOA (P21397): recombinant; MAOB (P27338): recombinant); Homo sapiens [ORourke 2008]
- MAOA (P21398), MAOB (P56560); Bos taurus [Chimenti 2006a, Chimenti 2006b, Chimenti 2005, Chimenti 2008, La Regina 2007]
- MAOA (Q5UL86); Pan troglodytes [Hong 2008]
- Maoa (Q64133); Mus musculus [Bortolato 2008, Hampp 2008, Real 2007]
- Maoa (Q64133) (Tg8 is a transgenic mouse strain lacking a functional MAO A gene); Mus musculus [Vishnivetskaya 2007]
- Maoa (Q64133), Maob (Q8BW75); Mus musculus [Lee 2008b]
- MAOA (Q6Q2J0); Sus scrofa [Jensen 2008]
- Maob (P19643); Rattus norvegicus [Hubalek 2005, Upadhyay 2008b, Sampaio 2016, Yang 2017]
- Maob (P19643) (Wistar); Rattus norvegicus, Rattus norvegicus Wistar [Aguiar 2008]
- Maob (P19643), BC1 (P21936); Rattus norvegicus [MacKenzie 2008b]
- Maob (P19643), Maoa (P21396); Rattus norvegicus [Huh 2005, Bertini 2005, Catto 2006, Upadhyay 2008a, Gökhan-Kelekci 2007, Birgner 2008, Izumi 2007, Olsen 2008, Carotti 2007, Sunal 2007, Finberg 2007, Speiser 2008, Ramadan 2007, Koc 2014, Tzvetkov 2017]
- Maob (P19643), Maoa (P21396) (Maob (P19643): MAO-B; male albino rats, isozyme MAO-B; Maoa (P21396): MAO-A; male albino rats, isozyme MAO-A); Rattus norvegicus [Osman 2008]
- Maob (P19643), Maoa (P21396) (Maob (P19643): MAOB; Maoa (P21396): MAOA); Rattus norvegicus [Upadhyay 2008c, Vilches-Herrera 2009]
- Maob (P19643), Maoa (P21396) (Maob (P19643): Sprague Dawley; Maoa (P21396): Sprague Dawley); Rattus norvegicus [Guillem 2008]
- Maob (P19643), Maoa (P21396) (Maob (P19643): male Wistar rats; Maoa (P21396): male Wistar rats); Rattus norvegicus [Perez-Neri 2009]
- Maob (P19643), Maoa (P21396) (Maob (P19643): nine-week-old male Wistar rats; Maoa (P21396): nine-week-old male Wistar rats); Rattus norvegicus [Ochiai 2006]
- MAOB (P27338); Homo sapiens [Binda 2004a, Binda 2004b, Binda 2002, Li 2006, Novaroli 2005, Toprakci 2005, Lewitzka 2008, Berggren 2007, Pombo 2008, Gao 2008, Palaska 2008, Harkcom 2007, Bissel 2008, Chen 2007, Ballesteros 2008, Leonetti 2007, Akyuez 2007, Gabilondo 2008, Cicin-Sain 2007, Tadic 2007, Muck-Seler 2008, Lecht 2007, van Diermen 2009, Milczek 2008, Petzer 2009]
- MAOB (P27338); further papers [Geldenhuys 2010, Prins 2010, Ramsay 2011, McDonald 2010, Mathew 2015, Sun 2013, Dasgupta 2017, Reis 2018, Yang 2017]
- MAOB (P27338) (isozyme MAO A; MAOB (P27338): MAO-B; isozyme MAO B); Homo sapiens [Binda 2008]
- MAOB (P27338) (transgenic C57Bl6 mice inducibly expressing human MAO-B selectively within astrocytes); Homo sapiens [Mallajosyula 2008]

References:
[Li 2002] Li, M.; Hubalek, F.; Newton-Vinson, P.; Edmondson, D.E. High-level expression of human liver monoamine oxidase A in Pichia pastoris: comparison with the enzyme expressed in Saccharomyces cerevisiae (2002), Protein Expr. Purif., 24, 152-162.
[Binda 2004a] Binda, C.; Hubalek, F.; Li, M.; Edmondson, D.E.; Mattevi, A. Crystal structure of human monoamine oxidase B, a drug target enzyme monotopically inserted into the mitochondrial outer membrane (2004), FEBS Lett., 564, 225-228.
[Binda 2004b] Binda, C.; Hubalek, F.; Li, M.; Herzig, Y.; Sterling, J.; Edmondson, D.E.; Mattevi, A. Crystal structures of monoamine oxidase B in complex with four inhibitors of the N-propargylaminoindan class (2004), J. Med. Chem., 47, 1767-1774.
[Binda 2002] Binda, C.; Newton-Vinson, P.; Hubalek, F.; Edmondson, D.E.; Mattevi, A. Structure of human monoamine oxidase B, a drug target for the treatment of neurological disorders (2002), Nat. Struct. Biol., 9, 22-26.
[Jones 2005] Jones, T.Z.; Fleming, P.; Eyermann, C.J.; Gravestock, M.B.; Ramsay, R.R. Orientation of oxazolidinones in the active site of monoamine oxidase (2005), Biochem. Pharmacol., 70, 407-416.
[Li 2006] Li, M.; Binda, C.; Mattevi, A.; Edmondson, D.E. Functional role of the "aromatic cage" in human monoamine oxidase B: structures and catalytic properties of Tyr435 mutant proteins (2006), Biochemistry, 45, 4775-4784.
[Ochiai 2006] Ochiai, Y.; Itoh, K.; Sakurai, E.; Adachi, M.; Tanaka, Y. Substrate selectivity of monoamine oxidase A, monoamine oxidase B, diamine oxidase, and semicarbazide-sensitive amine oxidase in COS-1 expression systems (2006), Biol. Pharm. Bull., 29, 2362-2366.
[Vintem 2005] Vintem, A.P.; Price, N.T.; Silverman, R.B.; Ramsay, R.R. Mutation of surface cysteine 374 to alanine in monoamine oxidase A alters substrate turnover and inactivation by cyclopropylamines (2005), Bioorg. Med. Chem., 13, 3487-3495.
[Tao 2005] Tao, G.; Irie, Y.; Li, D.J.; Keung, W.M. Eugenol and its structural analogs inhibit monoamine oxidase A and exhibit antidepressant-like activity (2005), Bioorg. Med. Chem., 13, 4777-4788.
[Rimoldi 2005] Rimoldi, J.M.; Puppali, S.G.; Isin, E.; Bissel, P.; Khalil, A.; Castagnoli, N. A novel and selective monoamine oxidase B substrate (2005), Bioorg. Med. Chem., 13, 5808-5813.
[Novaroli 2005] Novaroli, L.; Reist, M.; Favre, E.; Carotti, A.; Catto, M.; Carrupt, P.A. Human recombinant monoamine oxidase B as reliable and efficient enzyme source for inhibitor screening (2005), Bioorg. Med. Chem., 13, 6212-6217.
[Toprakci 2005] Toprakci, M.; Yelekci, K. Docking studies on monoamine oxidase-B inhibitors: estimation of inhibition constants (K(i)) of a series of experimentally tested compounds (2005), Bioorg. Med. Chem. Lett., 15, 4438-4446.
[Chimenti 2006a] Chimenti, F.; Secci, D.; Bolasco, A.; Chimenti, P.; Granese, A.; Carradori, S.; Befani, O.; Turini, P.; Alcaro, S.; Ortuso, F. Synthesis, molecular modeling studies, and selective inhibitory activity against monoamine oxidase of N,N-bis[2-oxo-2H-benzopyran]-3-carboxamides (2006), Bioorg. Med. Chem. Lett., 16, 4135-4140.
[Chimenti 2006b] Chimenti, F.; Bolasco, A.; Manna, F.; Secci, D.; Chimenti, P.; Granese, A.; Befani, O.; Turini, P.; Cirilli, R.; La Torre, F.; Alcaro, S.; Ortuso, F.; Langer, T. Synthesis, biological evaluation and 3D-QSAR of 1,3,5-trisubstituted-4,5-dihydro-(1H)-pyrazole derivatives as potent and highly selective monoamine oxidase A inhibitors (2006), Curr. Med. Chem., 13, 1411-1428.
[Hubalek 2005] Hubalek, F.; Binda, C.; Khalil, A.; Li, M.; Mattevi, A.; Castagnoli, N.; Edmondson, D.E. Demonstration of isoleucine 199 as a structural determinant for the selective inhibition of human monoamine oxidase B by specific reversible inhibitors (2005), J. Biol. Chem., 280, 15761-15766.
[Huh 2005] Huh, J.W.; Choi, M.M.; Lee, J.H.; Yang, S.J.; Kim, M.J.; Choi, J.; Lee, K.H.; Lee, J.E.; Cho, S.W. Activation of monoamine oxidase isotypes by prolonged intake of aluminum in rat brain (2005), J. Inorg. Biochem., 99, 2088-2091.
[Bertini 2005] Bertini, V.; Buffoni, F.; Ignesti, G.; Picci, N.; Trombino, S.; Iemma, F.; Alfei, S.; Pocci, M.; Lucchesini, F.; De Munno, A. Alkylamino derivatives of 4-aminomethylpyridine as inhibitors of copper-containing amine oxidases (2005), J. Med. Chem., 48, 664-670.
[Chimenti 2005] Chimenti, F.; Maccioni, E.; Secci, D.; Bolasco, A.; Chimenti, P.; Granese, A.; Befani, O.; Turini, P.; Alcaro, S.; Ortuso, F.; Cirilli, R.; La Torre, F.; Cardia, M.C.; Distinto, S. Synthesis, molecular modeling studies, and selective inhibitory activity against monoamine oxidase of 1-thiocarbamoyl-3,5-diaryl-4,5-dihydro-(1H)-pyrazole derivatives (2005), J. Med. Chem., 48, 7113-7122.
[Catto 2006] Catto, M.; Nicolotti, O.; Leonetti, F.; Carotti, A.; Favia, A.D.; Soto-Otero, R.; Mendez-Alvarez, E.; Carotti, A. Structural insights into monoamine oxidase inhibitory potency and selectivity of 7-substituted coumarins from ligand- and target-based approaches (2006), J. Med. Chem., 49, 4912-4925.
[Herraiz 2006] Herraiz, T.; Chaparro, C. Human monoamine oxidase enzyme inhibition by coffee and beta-carbolines norharman and harman isolated from coffee (2006), Life Sci., 78, 795-802.
[Lewitzka 2008] Lewitzka, U.; Mueller-Oerlinghausen, B.; Felber, W.; Brunner, J.; Hawellek, B.; Rujescu, D.; Ising, M.; Lauterbach, E.; Broocks, A.; Bondy, B.; Rao, M.L.; Frahnert, C.; Heuser, I.; Hohagen, F.; Maier, W.; Bronisch, T. Is MAO-B activity in platelets associated with the occurrence of suicidality and behavioural personality traits in depressed patients? (2008), Acta Psychiatr. Scand., 117, 41-49.
[Nilsson 2007] Nilsson, K.W.; Sjoeberg, R.L.; Wargelius, H.L.; Leppert, J.; Lindstroem, L.; Oreland, L. The monoamine oxidase A (MAO-A) gene, family function and maltreatment as predictors of destructive behaviour during male adolescent alcohol consumption (2007), Addiction, 102, 389-398.
[Bortolato 2008] Bortolato, M.; Chen, K.; Shih, J.C. Monoamine oxidase inactivation: From pathophysiology to therapeutics (2008), Adv. Drug Deliv. Rev., 60, 1527-1533.
[Vishnivetskaya 2007] Vishnivetskaya, G.B.; Skrinskaya, J.A.; Seif, I.; Popova, N.K. Effect of MAO A deficiency on different kinds of aggression and social investigation in mice (2007), Aggress. Behav., 33, 1-6.
[Berggren 2007] Berggren, U.; Eriksson, M.; Fahlke, C.; Blennow, K.; Balldin, J. Different effects of smoking or use of smokeless tobacco on platelet MAO-B activity in type 1 alcohol-dependent subjects (2007), Alcohol Alcohol., 42, 267-271.
[Pombo 2008] Pombo, S.; Levy, P.; Bicho, M.; Ismail, F.; Cardoso, J.M. Neuropsychological function and platelet monoamine oxidase activity levels in type I alcoholic patients (2008), Alcohol Alcohol., 43, 423-430.
[Rodriguez-Revenga 2007] Rodriguez-Revenga, L.; Madrigal, I.; Alkhalidi, L.S.; Armengol, L.; Gonzalez, E.; Badenas, C.; Estivill, X.; Mila, M. Contiguous deletion of the NDP, MAOA, MAOB, and EFHC2 genes in a patient with Norrie disease, severe psychomotor retardation and myoclonic epilepsy (2007), Am. J. Med. Genet. A, 143A, 916-920.
[Li 2007] Li, J.; Kang, C.; Zhang, H.; Wang, Y.; Zhou, R.; Wang, B.; Guan, L.; Yang, L.; Faraone, S.V. Monoamine oxidase A gene polymorphism predicts adolescent outcome of attention-deficit/hyperactivity disorder (2007), Am. J. Med. Genet. B Neuropsychiatr. Genet., 144B, 430-433.
[Li 2008a] Li, J.; Wang, Y.; Hu, S.; Zhou, R.; Yu, X.; Wang, B.; Guan, L.; Yang, L.; Zhang, F.; Faraone, S.V. The monoamine oxidase B gene exhibits significant association to ADHD (2008), Am. J. Med. Genet. B Neuropsychiatr. Genet., 147, 370-374.
[Li 2008b] Li, D.; He, L. Meta-study on association between the monoamine oxidase A gene (MAOA) and schizophrenia (2008), Am. J. Med. Genet. B Neuropsychiatr. Genet., 147B, 174-178.
[Prichard 2008] Prichard, Z.; Mackinnon, A.; Jorm, A.F.; Easteal, S. No evidence for interaction between MAOA and childhood adversity for antisocial behavior (2008), Am. J. Med. Genet. B Neuropsychiatr. Genet., 147B, 228-232.
[Philibert 2008] Philibert, R.A.; Gunter, T.D.; Beach, S.R.; Brody, G.H.; Madan, A. MAOA methylation is associated with nicotine and alcohol dependence in women (2008), Am. J. Med. Genet. B Neuropsychiatr. Genet., 147B, 565-570.
[Gao 2008] Gao, X.; Scott, W.K.; Wang, G.; Mayhew, G.; Li, Y.J.; Vance, J.M.; Martin, E.R. Gene-gene interaction between FGF20 and MAOB in Parkinson disease (2008), Ann. Hum. Genet., 72, 157-162.
[Palaska 2008] Palaska, E.; Aydin, F.; Ucar, G.; Erol, D. Synthesis and monoamine oxidase inhibitory activities of 1-thiocarbamoyl-3,5-diphenyl-4,5-dihydro-1H-pyrazole derivatives (2008), Arch. Pharm., 341, 209-215.
[Lin 2008] Lin, Y.M.; Davamani, F.; Yang, W.C.; Lai, T.J.; Sun, H.S. Association analysis of monoamine oxidase A gene and bipolar affective disorder in Han Chinese (2008), Behav. Brain Funct., 4, 21.
[Harkcom 2007] Harkcom, W.T.; Bevan, D.R. Molecular docking of inhibitors into monoamine oxidase B (2007), Biochem. Biophys. Res. Commun., 360, 401-406.
[Upadhyay 2008a] Upadhyay, A.K.; Wang, J.; Edmondson, D.E. Comparison of the structural properties of the active site cavities of human and rat monoamine oxidase A and B in their soluble and membrane-bound forms (2008), Biochemistry, 47, 526-536.
[Bour 2007] Bour, S.; Daviaud, D.; Gres, S.; Lefort, C.; Prevot, D.; Zorzano, A.; Wabitsch, M.; Saulnier-Blache, J.S.; Valet, P.; Carpene, C. Adipogenesis-related increase of semicarbazide-sensitive amine oxidase and monoamine oxidase in human adipocytes (2007), Biochimie, 89, 916-925.
[Guillem 2008] Guillem, K.; Vouillac, C.; Koob, G.F.; Cador, M.; Stinus, L. Monoamine oxidase inhibition dramatically prolongs the duration of nicotine withdrawal-induced place aversion (2008), Biol. Psychiatry, 63, 158-163.
[Brummett 2008] Brummett, B.H.; Boyle, S.H.; Siegler, I.C.; Kuhn, C.M.; Surwit, R.S.; Garrett, M.E.; Collins, A.; Ashley-Koch, A.; Williams, R.B. HPA axis function in male caregivers: Effect of the monoamine oxidase-A gene promoter (MAOA-uVNTR) (2008), Biol. Psychol., 79, 250-255.
[Gökhan-Kelekci 2007] Gökhan-Kelekci, N.; Yabanoglu, S.; Küepeli, E.; Salgin, U.; Özgen, O.; Ucar, G.; Ye?ilada, E.; Kendi, E.; Yesilada, A.; Bilgin, A.A. A new therapeutic approach in Alzheimer disease: some novel pyrazole derivatives as dual MAO-B inhibitors and antiinflammatory analgesics (2007), Bioorg. Med. Chem., 15, 5775-5786.
[Bissel 2008] Bissel, P.; Khalil, A.; Rimoldi, J.M.; Igarashi, K.; Edmondson, D.; Miller, A.; Castagnoli, N. Stereochemical studies on the novel monoamine oxidase B substrates (1R,6S)- and (1S,6R)-3-methyl-6-phenyl-3-aza-bicyclo[4.1.0]heptane (2008), Bioorg. Med. Chem., 16, 3557-3564.
[Xu 2007] Xu, X.; Brookes, K.; Chen, C.; Huang, Y.; Wu, Y.; Asherson, P. Association study between the monoamine oxidase A gene and attention deficit hyperactivity disorder in Taiwanese samples (2007), BMC Psychiatry, 7, 10.
[Malmberg 2008] Malmberg, K.; Wargelius, H.L.; Lichtenstein, P.; Oreland, L.; Larsson, J.O. ADHD and disruptive behavior scores - associations with MAO-A and 5-HTT genes and with platelet MAO-B activity in adolescents (2008), BMC Psychiatry, 8, 28.
[Wu 2007] Wu, Y.H.; Fischer, D.F.; Swaab, D.F. A promoter polymorphism in the monoamine oxidase A gene is associated with the pineal MAOA activity in Alzheimers disease patients (2007), Brain Res., 1167, 13-19.
[Aguiar 2008] Aguiar, L.M.; Macedo, D.S.; Vasconcelos, S.M.; Oliveira, A.A.; de Sousa, F.C.; Viana, G.S. CSC, an adenosine A(2A) receptor antagonist and MAO B inhibitor, reverses behavior, monoamine neurotransmission, and amino acid alterations in the 6-OHDA-lesioned rats (2008), Brain Res., 1191, 192-199.
[Cerasa 2008] Cerasa, A.; Gioia, M.C.; Fera, F.; Passamonti, L.; Liguori, M.; Lanza, P.; Muglia, M.; Magariello, A.; Quattrone, A. Ventro-lateral prefrontal activity during working memory is modulated by MAO A genetic variation (2008), Brain Res., 1201, 114-121.
[Birgner 2008] Birgner, C.; Kindlundh-Hoegberg, A.M.; Oreland, L.; Alsioe, J.; Lindblom, J.; Schioeth, H.B.; Bergstroem, L. Reduced activity of monoamine oxidase in the rat brain following repeated nandrolone decanoate administration (2008), Brain Res., 1219, 103-110.
[Chen 2007] Chen, J.J.; Swope, D.M.; Dashtipour, K. Comprehensive review of rasagiline, a second-generation monoamine oxidase inhibitor, for the treatment of Parkinsons disease (2007), Clin. Ther., 29, 1825-1849.
[Hampp 2008] Hampp, G.; Ripperger, J.A.; Houben, T.; Schmutz, I.; Blex, C.; Perreau-Lenz, S.; Brunk, I.; Spanagel, R.; Ahnert-Hilger, G.; Meijer, J.H.; Albrecht, U. Regulation of monoamine oxidase A by circadian-clock components implies clock influence on mood (2008), Curr. Biol., 18, 678-683.
[Dunkel 2008] Dunkel, P.; Gelain, A.; Barlocco, D.; Haider, N.; Gyires, K.; Sperlagh, B.; Magyar, K.; Maccioni, E.; Fadda, A.; Matyus, P. Semicarbazide-sensitive amine oxidase/vascular adhesion protein 1: recent developments concerning substrates and inhibitors of a promising therapeutic target (2008), Curr. Med. Chem., 15, 1827-1839.
[Zhao 2008] Zhao, H.; Nolley, R.; Chen, Z.; Reese, S.W.; Peehl, D.M. Inhibition of monoamine oxidase A promotes secretory differentiation in basal prostatic epithelial cells (2008), Differentiation, 76, 820-830.
[Nilsson 2008] Nilsson, K.W.; Wargelius, H.L.; Sjoeberg, R.L.; Leppert, J.; Oreland, L. The MAO-A gene, platelet MAO-B activity and psychosocial environment in adolescent female alcohol-related problem behaviour (2008), Drug Alcohol Depend., 93, 51-62.
[Huang 2008] Huang, S.Y.; Lin, M.T.; Shy, M.J.; Lin, W.W.; Lin, F.Y.; Lu, R.B. Neither single-marker nor haplotype analyses support an association between monoamine oxidase A gene and bipolar disorder (2008), Eur. Arch. Psychiatry Clin. Neurosci., 258, 350-356.
[De Luca 2008] De Luca, V.; Tharmaligam, S.; Strauss, J.; Kennedy, J.L. 5-ht2c receptor and mao-a interaction analysis: no association with suicidal behaviour in bipolar patients (2008), Eur. Arch. Psychiatry Clin. Neurosci., 258, 428-433.
[Chimenti 2008] Chimenti, F.; Fioravanti, R.; Bolasco, A.; Manna, F.; Chimenti, P.; Secci, D.; Rossi, F.; Turini, P.; Ortuso, F.; Alcaro, S.; Cardia, M.C. Synthesis, molecular modeling studies and selective inhibitory activity against MAO of N1-propanoyl-3,5-diphenyl-4,5-dihydro-(1H)-pyrazole derivatives (2008), Eur. J. Med. Chem., 43, 2262-2267.
[Reif 2008] Reif, A.; Scarpini, E.; Venturelli, E.; Toepner, T.; Fenoglio, C.; Lesch, K.P.; Galimberti, D. The functional MAOA-uVNTR promoter polymorphism in patients with frontotemporal dementia (2008), Eur. J. Neurol., 15, 637-639.
[Izumi 2007] Izumi, T.; Iwamoto, N.; Kitaichi, Y.; Kato, A.; Inoue, T.; Koyama, T. Effects of co-administration of antidepressants and monoamine oxidase inhibitors on 5-HT-related behavior in rats (2007), Eur. J. Pharmacol., 565, 105-112.
[Ballesteros 2008] Ballesteros, J.; Maeztu, A.I.; Callado, L.F.; Meana, J.J.; Gutierrez, M. Specific binding of [3H]Ro 19-6327 (lazabemide) to monoamine oxidase B is increased in frontal cortex of suicide victims after controlling for age at death (2008), Eur. Neuropsychopharmacol., 18, 55-61.
[Hong 2008] Hong, K.W.; Hayasaka, I.; Murayama, Y.; Ito, S.; Inoue-Murayama, M. Comparative analysis of monoamine oxidase intronic polymorphisms in primates (2008), Gene, 418, 9-14.
[Herraiz 2007] Herraiz, T. Identification and occurrence of beta-carboline alkaloids in raisins and inhibition of monoamine oxidase (MAO) (2007), J. Agric. Food Chem., 55, 8534-8540.
[Kay 2007] Kay, C.W.; El Mkami, H.; Molla, G.; Pollegioni, L.; Ramsay, R.R. Characterization of the covalently bound anionic flavin radical in monoamine oxidase A by electron paramagnetic resonance (2007), J. Am. Chem. Soc., 129, 16091-16097.
[Olsen 2008] Olsen, H.T.; Stafford, G.I.; van Staden, J.; Christensen, S.B.; Jaeger, A.K. Isolation of the MAO-inhibitor naringenin from Mentha aquatica L (2008), J. Ethnopharmacol., 117, 500-502.
[Leonetti 2007] Leonetti, F.; Capaldi, C.; Pisani, L.; Nicolotti, O.; Muncipinto, G.; Stefanachi, A.; Cellamare, S.; Caccia, C.; Carotti, A. Solid-phase synthesis and insights into structure-activity relationships of safinamide analogues as potent and selective inhibitors of type B monoamine oxidase (2007), J. Med. Chem., 50, 4909-4916.
[Carotti 2007] Carotti, A.; Catto, M.; Leonetti, F.; Campagna, F.; Soto-Otero, R.; Mendez-Alvarez, E.; Thull, U.; Testa, B.; Altomare, C. Synthesis and monoamine oxidase inhibitory activity of new pyridazine-, pyrimidine- and 1,2,4-triazine-containing tricyclic derivatives (2007), J. Med. Chem., 50, 5364-5371.
[Binda 2007] Binda, C.; Wang, J.; Pisani, L.; Caccia, C.; Carotti, A.; Salvati, P.; Edmondson, D.E.; Mattevi, A. Structures of human monoamine oxidase B complexes with selective noncovalent inhibitors: safinamide and coumarin analogs (2007), J. Med. Chem., 50, 5848-5852.
[Chimenti 2007] Chimenti, F.; Maccioni, E.; Secci, D.; Bolasco, A.; Chimenti, P.; Granese, A.; Befani, O.; Turini, P.; Alcaro, S.; Ortuso, F.; Cardia, M.C.; Distinto, S. Selective inhibitory activity against MAO and molecular modeling studies of 2-thiazolylhydrazone derivatives (2007), J. Med. Chem., 50, 707-712.
[La Regina 2007] La Regina, G.; Silvestri, R.; Artico, M.; Lavecchia, A.; Novellino, E.; Befani, O.; Turini, P.; Agostinelli, E. New pyrrole inhibitors of monoamine oxidase: synthesis, biological evaluation, and structural determinants of MAO-A and MAO-B selectivity (2007), J. Med. Chem., 50, 922-931.
[Jensen 2008] Jensen, S.B.; Di Santo, R.; Olsen, A.K.; Pedersen, K.; Costi, R.; Cirilli, R.; Cumming, P. Synthesis and cerebral uptake of 1-(1-[(11)C]methyl-1H-pyrrol-2-yl)-2-phenyl-2-(1-pyrrolidinyl)ethanone, a novel tracer for positron emission tomography studies of monoamine oxidase type A (2008), J. Med. Chem., 51, 1617-1622.
[Akyuez 2007] Akyuez, M.A.; Erdem, S.S.; Edmondson, D.E. The aromatic cage in the active site of monoamine oxidase B: effect on the structural and electronic properties of bound benzylamine and p-nitrobenzylamine (2007), J. Neural Transm., 114, 693-698.
[Cruz 2007] Cruz, F.; Edmondson, D.E. Kinetic properties of recombinant MAO-A on incorporation into phospholipid nanodisks (2007), J. Neural Transm., 114, 699-702.
[Nordquist 2007] Nordquist, N.; Oreland, L. Monoallelic expression of MAO-A in skin fibroblasts (2007), J. Neural Transm., 114, 713-716.
[Sunal 2007] Sunal, S.G.; Yabanoglu, S.; Yesilada, A.; Ucar, G. Monoamine oxidase inhibitory activities of novel 3,4-dihydroquinolin-(1H)-2-one derivatives (2007), J. Neural Transm., 114, 717-719.
[Wang 2007] Wang, J.; Edmondson, D.E. Do monomeric vs dimeric forms of MAO-A make a difference? A direct comparison of the catalytic properties of rat and human MAO-As (2007), J. Neural Transm., 114, 721-724.
[Finberg 2007] Finberg, J.P.; Sader-Mazbar, O. Modification of L-DOPA pharmacological activity by MAO inhibitors (2007), J. Neural Transm., 114, 801-805.
[Speiser 2008] Speiser, Z.; Fine, T.; Litinetsky, L.; Eliash, S.; Blaugrund, E.; Cohen, S. Differential behavioral syndrome evoked in the rats after multiple doses of SSRI fluoxetine with selective MAO inhibitors rasagiline or selegiline (2008), J. Neural Transm., 115, 107-116.
[Alia-Klein 2008a] Alia-Klein, N.; Goldstein, R.Z.; Kriplani, A.; Logan, J.; Tomasi, D.; Williams, B.; Telang, F.; Shumay, E.; Biegon, A.; Craig, I.W.; Henn, F.; Wang, G.J.; Volkow, N.D.; Fowler, J.S. Brain monoamine oxidase A activity predicts trait aggression (2008), J. Neurosci., 28, 5099-5104.
[ORourke 2008] ORourke, A.M.; Wang, E.Y.; Miller, A.; Podar, E.M.; Scheyhing, K.; Huang, L.; Kessler, C.; Gao, H.; Ton-Nu, H.T.; Macdonald, M.T.; Jones, D.S.; Linnik, M.D. Anti-inflammatory effects of LJP 1586 [Z-3-fluoro-2-(4-methoxybenzyl)allylamine hydrochloride], an amine-based inhibitor of semicarbazide-sensitive amine oxidase activity (2008), J. Pharmacol. Exp. Ther., 324, 867-875.
[Baler 2008] Baler, R.D.; Volkow, N.D.; Fowler, J.S.; Benveniste, H. Is fetal brain monoamine oxidase inhibition the missing link between maternal smoking and conduct disorders? (2008), J. Psychiatry Neurosci., 33, 187-195.
[Gabilondo 2008] Gabilondo, A.M.; Hostalot, C.; Garibi, J.M.; Meana, J.J.; Callado, L.F. Monoamine oxidase B activity is increased in human gliomas (2008), Neurochem. Int., 52, 230-234.
[Ramadan 2007] Ramadan, Z.B.; Wrang, M.L.; Tipton, K.F. Species differences in the selective inhibition of monoamine oxidase (1-methyl-2-phenylethyl)hydrazine and its potentiation by cyanide (2007), Neurochem. Res., 32, 1783-1790.
[Cicin-Sain 2007] Cicin-Sain, L.; Matosic, A.; Mokrovic, G.; Balija, M.; Marusic, S.; Jernej, B. Platelet monoamine oxidase kinetics, alcoholism subtypes and cigarette smoking (2007), Neuropsychobiology, 56, 138-145.
[Kersting 2007] Kersting, A.; Kroker, K.; Horstmann, J.; Baune, B.T.; Hohoff, C.; Mortensen, L.S.; Neumann, L.C.; Arolt, V.; Domschke, K. Association of MAO-A variant with complicated grief in major depression (2007), Neuropsychobiology, 56, 191-196.
[Sjoeberg 2008] Sjoeberg, R.L.; Ducci, F.; Barr, C.S.; Newman, T.K.; Dellosso, L.; Virkkunen, M.; Goldman, D. A non-additive interaction of a functional MAO-A VNTR and testosterone predicts antisocial behavior (2008), Neuropsychopharmacology, 33, 425-430.
[Frazzetto 2007] Frazzetto, G.; Di Lorenzo, G.; Carola, V.; Proietti, L.; Sokolowska, E.; Siracusano, A.; Gross, C.; Troisi, A. Early trauma and increased risk for physical aggression during adulthood: the moderating role of MAOA genotype (2007), PLoS ONE, 2, e486.
[Mallajosyula 2008] Mallajosyula, J.K.; Kaur, D.; Chinta, S.J.; Rajagopalan, S.; Rane, A.; Nicholls, D.G.; Di Monte, D.A.; Macarthur, H.; Andersen, J.K. MAO-B elevation in mouse brain astrocytes results in Parkinsons pathology (2008), PLoS ONE, 3, e1616.
[Tadic 2007] Tadic, A.; Rujescu, D.; Mueller, M.J.; Kohnen, R.; Stassen, H.H.; Dahmen, N.; Szegedi, A. A monoamine oxidase B gene variant and short-term antidepressant treatment response (2007), Prog. Neuropsychopharmacol. Biol. Psychiatry, 31, 1370-1377.
[Muck-Seler 2008] Muck-Seler, D.; Sagud, M.; Mustapic, M.; Nedic, G.; Babic, A.; Mihaljevic Peles, A.; Jakovljevic, M.; Pivac, N. The effect of lamotrigine on platelet monoamine oxidase type B activity in patients with bipolar depression (2008), Prog. Neuropsychopharmacol. Biol. Psychiatry, 32, 1195-1198.
[Domschke 2008] Domschke, K.; Hohoff, C.; Mortensen, L.S.; Roehrs, T.; Deckert, J.; Arolt, V.; Baune, B.T. Monoamine oxidase A variant influences antidepressant treatment response in female patients with Major Depression (2008), Prog. Neuropsychopharmacol. Biol. Psychiatry, 32, 224-228.
[Lee 2008a] Lee, B.C.; Yang, J.W.; Lee, S.H.; Kim, S.H.; Joe, S.H.; Jung, I.K.; Choi, I.G.; Ham, B.J. An interaction between the norepinephrine transporter and monoamine oxidase A polymorphisms, and novelty-seeking personality traits in Korean females (2008), Prog. Neuropsychopharmacol. Biol. Psychiatry, 32, 238-242.
[Upadhyay 2008b] Upadhyay, A.K.; Edmondson, D.E. Characterization of detergent purified recombinant rat liver monoamine oxidase B expressed in Pichia pastoris (2008), Protein Expr. Purif., 59, 349-356.
[Alia-Klein 2008b] Alia-Klein, N.; Kriplani, A.; Pradhan, K.; Ma, J.Y.; Logan, J.; Williams, B.; Craig, I.W.; Telang, F.; Tomasi, D.; Goldstein, R.Z.; Wang, G.J.; Volkow, N.D.; Fowler, J.S. The MAO-A genotype does not modulate resting brain metabolism in adults (2008), Psychiatry Res., 164, 73-76.
[Guersoy 2008] Guersoy, S.; Erdal, E.; Sezgin, M.; Barlas, I.O.; Aydeniz, A.; Alasehirli, B.; Sahin, G. Which genotype of MAO gene that the patients have are likely to be most susceptible to the symptoms of fibromyalgia? (2008), Rheumatol. Int., 28, 307-311.
[Real 2007] Real, C.; Popa, D.; Seif, I.; Callebert, J.; Launay, J.M.; Adrien, J.; Escourrou, P. Sleep apneas are increased in mice lacking monoamine oxidase A (2007), Sleep, 30, 1295-1302.
[Lecht 2007] Lecht, S.; Haroutiunian, S.; Hoffman, A.; Lazarovici, P. Rasagiline - a novel MAO B inhibitor in Parkinsons disease therapy (2007), Ther. Clin. Risk Manag., 3, 467-474.
[Buckholtz 2008] Buckholtz, J.W.; Meyer-Lindenberg, A. MAOA and the neurogenetic architecture of human aggression (2008), Trends Neurosci., 31, 120-129.
[Lee 2008b] Lee, S.A.; Hwang, J.S.; Han, X.H.; Lee, C.; Lee, M.H.; Choe, S.G.; Hong, S.S.; Lee, D.; Lee, M.K.; Hwang, B.Y. Methylpiperate derivatives from Piper longum and their inhibition of monoamine oxidase (2008), Arch. Pharm. Res., 31, 679-683.
[Osman 2008] Osman, M.Y.; Osman, H.M. Inhibitory effect of acetylcholine on monoamine oxidase A and B activity in different parts of rat brain (2008), Arzneimittelforschung, 58, 493-496.
[Upadhyay 2008c] Upadhyay, A.K.; Borbat, P.P.; Wang, J.; Freed, J.H.; Edmondson, D.E. Determination of the oligomeric states of human and rat monoamine oxidases in the outer mitochondrial membrane and octyl beta-D-glucopyranoside micelles using pulsed dipolar electron spin resonance spectroscopy (2008), Biochemistry, 47, 1554-1566.
[Binda 2008] Binda, C.; Wang, J.; Li, M.; Hubalek, F.; Mattevi, A.; Edmondson, D.E. Structural and mechanistic studies of arylalkylhydrazine inhibition of human monoamine oxidases A and B (2008), Biochemistry, 47, 5616-5625.
[Upadhyay 2009] Upadhyay, A.K.; Edmondson, D.E. Development of spin-labeled pargyline analogues as specific inhibitors of human monoamine oxidases A and B (2009), Biochemistry, 48, 3928-3935.
[Gooden 2008] Gooden, D.M.; Schmidt, D.M.; Pollock, J.A.; Kabadi, A.M.; McCafferty, D.G. Facile synthesis of substituted trans-2-arylcyclopropylamine inhibitors of the human histone demethylase LSD1 and monoamine oxidases A and B (2008), Bioorg. Med. Chem. Lett., 18, 3047-3051.
[Van der Walt 2009] Van der Walt, E.M.; Milczek, E.M.; Malan, S.F.; Edmondson, D.E.; Castagnoli, N.; Bergh, J.J.; Petzer, J.P. Inhibition of monoamine oxidase by (E)-styrylisatin analogues (2009), Bioorg. Med. Chem. Lett., 19, 2509-2513.
[MacKenzie 2008b] MacKenzie, E.M.; Fassihi, A.; Davood, A.; Chen, Q.H.; Rauw, G.; Rauw, G.; Knaus, E.E.; Baker, G.B. N-Propynyl analogs of beta-phenylethylidenehydrazines: synthesis and evaluation of effects on glycine, GABA, and monoamine oxidase (2008), Bioorg. Med. Chem., 16, 8254-8263.
[Vilches-Herrera 2009] Vilches-Herrera, M.; Miranda-Sepulveda, J.; Rebolledo-Fuentes, M.; Fierro, A.; Luehr, S.; Iturriaga-Vasquez, P.; Cassels, B.K.; Reyes-Parada, M. Naphthylisopropylamine and N-benzylamphetamine derivatives as monoamine oxidase inhibitors (2009), Bioorg. Med. Chem., 17, 2452-2460.
[Wu 2009] Wu, J.B.; Chen, K.; Li, Y.; Lau, Y.F.; Shih, J.C. Regulation of monoamine oxidase A by the SRY gene on the Y chromosome (2009), FASEB J., 23, 4029-4038.
[Dunn 2008] Dunn, R.V.; Marshall, K.R.; Munro, A.W.; Scrutton, N.S. The pH dependence of kinetic isotope effects in monoamine oxidase A indicates stabilization of the neutral amine in the enzyme-substrate complex (2008), FEBS J., 275, 3850-3858.
[Wang 2009a] Wang, J.; Harris, J.; Mousseau, D.D.; Edmondson, D.E. Mutagenic probes of the role of Ser209 on the cavity shaping loop of human monoamine oxidase A (2009), FEBS J., 276, 4569-4581.
[van Diermen 2009] van Diermen, D.; Marston, A.; Bravo, J.; Reist, M.; Carrupt, P.A.; Hostettmann, K. Monoamine oxidase inhibition by Rhodiola rosea L. roots (2009), J. Ethnopharmacol., 122, 397-401.
[Milczek 2008] Milczek, E.M.; Bonivento, D.; Binda, C.; Mattevi, A.; McDonald, I.A.; Edmondson, D.E. Structural and mechanistic studies of mofegiline inhibition of recombinant human monoamine oxidase B (2008), J. Med. Chem., 51, 8019-8026.
[Perez-Neri 2009] Perez-Neri, I.; Montes, S.; Rios, C. Inhibitory effect of dehydroepiandrosterone on brain monoamine oxidase activity: in vivo and in vitro studies (2009), Life Sci., 85, 652-656.
[Petzer 2009] Petzer, J.P.; Castagnoli, N.; Schwarzschild, M.A.; Chen, J.F.; Van der Schyf, C.J. Dual-target-directed drugs that block monoamine oxidase B and adenosine A(2A) receptors for Parkinsons disease (2009), Neurotherapeutics, 6, 141-151.
[Geldenhuys 2010] Geldenhuys, W.J.; Darvesh, A.S.; Funk, M.O.; Van der Schyf, C.J.; Carroll, R.T. Identification of novel monoamine oxidase B inhibitors by structure-based virtual screening (2010), Bioorg. Med. Chem. Lett., 20, 5295-5298.
[Prins 2010] Prins, L.H.; Petzer, J.P.; Malan, S.F. Inhibition of monoamine oxidase by indole and benzofuran derivatives (2010), Eur. J. Med. Chem., 45, 4458-4466.
[Ramsay 2011] Ramsay, R.R.; Olivieri, A.; Holt, A. An improved approach to steady-state analysis of monoamine oxidases (2011), J. Neural Transm., 118, 1003-1019.
[McDonald 2010] McDonald, G.R.; Olivieri, A.; Ramsay, R.R.;, Holt, A. On the formation and nature of the imidazoline I2 binding site on human monoamine oxidase-B (2010), Pharmacol. Res., 62, 475-488.
[Mathew 2015] Mathew, B.; Mathew, G.E.; Ucar, G.; Baysal, I.; Suresh, J.; Vilapurathu, J.K.; Prakasan, A.; Suresh, J.K.; Thomas, A. Development of fluorinated methoxylated chalcones as selective monoamine oxidase-B inhibitors Synthesis, biochemistry and molecular docking studies (2015), Bioorg. Chem., 62, 22-29 .
[Sun 2013] Sun, Y.; Chen, J.; Chen, X.; Huang, L.; Li, X. Inhibition of cholinesterase and monoamine oxidase-B activity by tacrine-homoisoflavonoid hybrids (2013), Bioorg. Med. Chem., 21, 7406-7417 .
[Koc 2014] Koc, G.?.; Tan, O.U.; Ucar, G.; Yildirim, E.; Erol, K.; Palaska, E. Synthesis and monoamine oxidase inhibitory activities of some 3-(4-fluorophenyl)-5-aryl-n-substituted-4,5-dihydro-(1H)-pyrazole-1-carbothioamide derivatives (2014), Drug Res., 64, 591-598 .
[Tzvetkov 2017] Tzvetkov, N.T.; Stammler, H.G.; Neumann, B.; Hristova, S.; Antonov, L.; Gastreich, M. Crystal structures, binding interactions, and ADME evaluation of brain penetrant N-substituted indazole-5-carboxamides as subnanomolar, selective monoamine oxidase B and dual MAO-A/B inhibitors (2017), Eur. J. Med. Chem., 127, 470-492 .
[Bonaiuto 2013] Bonaiuto, E.; Milelli, A.; Cozza, G.; Tumiatti, V.; Marchetti, C.; Agostinelli, E.; Fimognari, C.; Hrelia, P.; Minarini, A.; Di Paolo, M.L. Novel polyamine analogues from substrates towards potential inhibitors of monoamine oxidases (2013), Eur. J. Med. Chem., 70, 88-101 .
[Dasgupta 2017] Dasgupta, S.; Mukherjee, S.; Mukhopadhyay, B.P.; Banerjee, A.; Mishra, D.K. Recognition dynamics of dopamine to human monoamine oxidase B role of Leu171/Gln206 and conserved water molecules in the active site cavity (2017), J. Biomol. Struct. Dyn., 24, 1-24 .
[Sampaio 2016] Sampaio, T.B.; Da Rocha, J.T.; Prigol, M.; Saraiva, R.A.; Nogara, P.F.; Stein, A.L.; da Rocha, J.B.; Zeni, G.; Nogueira, C.W. 4-Organoseleno-isoquinolines selectively and reversibly inhibit the cerebral monoamine oxidase B activity (2016), J. Mol. Neurosci., 59, 135-145 .
[Qazi 2021] Qazi, S.; Naz, A.; Hameed, A.; Osra, F.; Jalil, S.; Iqbal, J.; Shah, S.; Mirza, A. Semicarbazones, thiosemicarbazone, thiazole and oxazole analogues as monoamine oxidase inhibitors Synthesis, characterization, biological evaluation, molecular docking, and kinetic studies (2021), Bioorg. Chem., 115, 116165 .
[Ahmad 2018] Ahmad, S.; Zaib, S.; Jalil, S.; Shafiq, M.; Ahmad, M.; Sultan, S.; Iqbal, M.; Aslam, S.; Iqbal, J. Synthesis, characterization, monoamine oxidase inhibition, molecular docking and dynamic simulations of novel 2,1-benzothiazine-2,2-dioxide derivatives (2018), Bioorg. Chem., 80, 498-510 .
[Qhobosheane 2019] Qhobosheane, M.; Legoabe, L.; Petzer, A.; Petzer, J. The monoamine oxidase inhibition properties of C6-mono- and N3/C6-disubstituted derivatives of 4(3H)-quinazolinone (2019), Bioorg. Chem., 85, 60-65 .
[Cheng 2019] Cheng, K.; Li, S.; Lv, X.; Tian, Y.; Kong, H.; Huang, X.; Duan, Y.; Han, J.; Xie, Z.; Liao, C. Design, synthesis and biological evaluation of novel human monoamine oxidase B inhibitors based on a fragment in an X-ray crystal structure (2019), Bioorg. Med. Chem. Lett., 29, 1012-1018 .
[Chirkova 2018] Chirkova, Z.; Kabanova, M.; Filimonov, S.; Abramov, I.; Petzer, A.; Engelbrecht, I.; Petzer, J.; Yu Suponitsky, K.; Veselovsky, A. An investigation of the monoamine oxidase inhibition properties of pyrrolo[3,4-f]indole-5,7-dione and indole-5,6-dicarbonitrile derivatives (2018), Drug Dev. Res., 79, 81-93 .
[Herraiz 2018] Herraiz, T.; Flores, A.; Fernandez, L. Analysis of monoamine oxidase (MAO) enzymatic activity by high-performance liquid chromatography-diode array detection combined with an assay of oxidation with a peroxidase and its application to MAO inhibitors from foods and plants (2018), J. Chromatogr. B Analyt. Technol. Biomed. Life Sci., 1073, 136-144 .
[Reis 2018] Reis, J.; Manzella, N.; Cagide, F.; Mialet-Perez, J.; Uriarte, E.; Parini, A.; Borges, F.; Binda, C. Tight-binding inhibition of human monoamine oxidase B by chromone analogs a kinetic, crystallographic, and biological analysis (2018), J. Med. Chem., 61, 4203-4212 .
[Yang 2017] Yang, D.; Wang, R.; Zhu, J.; Cao, Q.; Qin, J.; Zhu, H.; Qian, S. Synthesis, crystal structures, molecular docking, vitro monoamine oxidase-B inhibitory activity of transition metal complexes with 2-{4-[bis (4-fluorophenyl)methyl]piperazin-1-yl} acetic acid (2017), J. Mol. Struct., 1128, 493-498 .
[Ramsay 2018] Ramsay, R.; Albreht, A. Kinetics, mechanism, and inhibition of monoamine oxidase (2018), J. Neural Transm., 125, 1659-1683 .